Left side:
- a (3R)-3-isocyanyl-fatty acid [(3R)-3-isocyanyl-fatty acid anion]: CHEBI:193084; formula C4H3NO2R, charge -1; SMILES *[C@H](CC(=O)[O-])[N+]#[C-]
- holo-[ACP]: GENERIC:9685; reactive part O-(pantetheine-4'-phosphoryl)-L-serine residue (CHEBI:64479)
- ATP [ATP(4−)]: CHEBI:30616; formula C10H12N5O13P3, charge -4; SMILES Nc1ncnc2c1ncn2[C@@H]1O[C@H](COP(=O)([O-])OP(=O)([O-])OP(=O)([O-])[O-])[C@@H](O)[C@H]1O
Right side:
- a (3R)-3-isocyanyl-fatty acyl-[ACP]: GENERIC:18454; reactive part a O-[S-((3R)-3-isocyanoyl-fatty acyl)pantetheine-4'-phosphoryl]-L-serine residue (CHEBI:194105)
- AMP [adenosine 5'-monophosphate(2−)]: CHEBI:456215; formula C10H12N5O7P, charge -2; SMILES Nc1ncnc2c1ncn2[C@@H]1O[C@H](COP(=O)([O-])[O-])[C@@H](O)[C@H]1O
- diphosphate [diphosphate(3−)]: CHEBI:33019; formula HO7P2, charge -3; SMILES O=P([O-])([O-])OP(=O)([O-])O
Reaction SMILES (left to right): *[C@H](CC(=O)[O-])[N+]#[C-].*N[C@@H](COP(=O)([O-])OCC(C)(C)[C@@H](O)C(=O)NCCC(=O)NCCS)C(*)=O.NC1=NC=NC2=C1N=CN2[C@@H]1O[C@H](COP(=O)([O-])OP(=O)([O-])OP(=O)([O-])[O-])[C@@H](O)[C@H]1O>>*N[C@@H](COP(=O)([O-])OCC(C)(C)[C@@H](O)C(=O)NCCC(=O)NCCSC(=O)C[C@@H](*)[N+]#[C-])C(*)=O.NC1=NC=NC2=C1N=CN2[C@@H]1O[C@H](COP(=O)([O-])[O-])[C@@H](O)[C@H]1O.O=P([O-])([O-])OP(=O)([O-])O
Status: approved, chemically balanced.

Enzymes curated in Swiss-Prot (4 proteins, 4 organisms):
- Streptomyces coeruleorubidus: scoC, Fatty acid--[acyl-carrier-protein] ligase ScoC (P0DX14; physiological direction left-to-right; experimental; PMID:29906336)
- Mycobacterium marinum (strain ATCC BAA-535 / M): mmaC, Fatty acid--[acyl-carrier-protein] ligase MmaC (B2HKM1; physiological direction left-to-right; by similarity)
- Mycobacterium tuberculosis (strain ATCC 25618 / H37Rv): fadD10, Medium/long-chain-fatty-acid--[acyl-carrier-protein] ligase FadD10 (P9WQ55; physiological direction left-to-right; by similarity)
- Mycobacterium tuberculosis (strain CDC 1551 / Oshkosh): fadD10, Medium/long-chain-fatty-acid--[acyl-carrier-protein] ligase FadD10 (P9WQ54; physiological direction left-to-right; by similarity)

Literature: PMID:29906336

These participants make up RHEA:74955: a (3R)-3-isocyanyl-fatty acid + holo-[ACP] + ATP = a (3R)-3-isocyanyl-fatty acyl-[ACP] + AMP + diphosphate
Cross-references: MetaCyc RXN-22676
Comment: Multi-step reaction: RHEA:74967 and RHEA:74975
Specific form of: a fatty acid + holo-[ACP] + ATP = a fatty acyl-[ACP] + AMP + diphosphate (RHEA:22660)
General form of 1 reaction(s):
- (3R)-3-isocyanylbutanoate + holo-[ACP] + ATP = (3R)-3-isocyanylbutanoyl-[ACP] + AMP + diphosphate (RHEA:74959)
